PTPN20 (Homo sapiens): relations recorded in HumanCyc
Pathway Commons derived these pairs by rule from the database's reactions. Any PMIDs belong to those reactions, and may not test the pair.

PTPN20 catalyses a step that precedes the step catalysed by SELENOO [PMID 30270044]; TPST1 [PMID 9501187]; TPST2.